MNXR155164: Transport of O-Methylhippurate, Extracellular

Reaction: o-methylhippuric acid [side 1] = o-methylhippuric acid [side 2]
Mass and charge balanced. Transport between compartments.

The same reaction in each source database:
- BiGG CE2934t (Transport of O-Methylhippurate, Extracellular): O-methylhippurate [extracellular] = O-methylhippurate [cytosol]
- BiGG EX_CE2934_e (Exchange of O-Methylhippurate): O-methylhippurate [model boundary] = O-methylhippurate [extracellular]
- VMH CE2934t: 2-Methylhippuric acid [cytosol] => 2-Methylhippuric acid [extracellular]
